CNP/cGMP Signaling Regulates Axon Branching and Growth by Modulating Microtubule Polymerization
CNP/cGMP Signaling Regulates Axon Branching and Growth by Modulating Microtubule Polymerization. Caihong Xia, et al. Dev Neurobiol. ;73(9):673-687. PMC4229251, Figure 9

A) Summary of the hypothesis and the three lines of evidence that support it. Here, activated CNP/cGMP signaling leads to decreased phosphorylation of CRMP2 (p-CRMP2), which activates microtubule assembly and axon branching/growth. The supporting evidence is based on correlative observations from biochemical, cell biological, and pharmacological studies. NOC: nocodazole.B) The proposed molecular pathway connecting the extracellular cue CNP to dynamic microtubule polymerization. Here, CNP binds to its cell surface receptor Npr2, which catalyzes the production of cGMP. cGMP-activated PrkG1 can phosphorylate GSK3 (p-GSK3) and prevent it from phosphorylating CRMP2. Following that in A), decreased CRMP2 phosphorylation (p-CRMP2) then leads to stimulate microtubule polymerization that is needed for axon branching and growth.

Automatic matches of the figure's words to Homo sapiens gene names (unchecked): CNP, GSK3B, PRKG1, NOCT, DPYSL2, GSK3A
